Reaction: sn-glycerol 3-phosphate + Acyl-CoA = CoA + 2-Acyl-sn-glycerol 3-phosphate
Not balanced or not checked.
Compounds:
- sn-glycerol 3-phosphate (MNXM66; chebi:57597), C3H7O6P, charge -2, SMILES O=P([O-])([O-])OC[C@H](O)CO
- Acyl-CoA (MNXM729261; seedM:cpd11611), C22H31N7O17P3S*, charge -4, SMILES [*]C(=O)SCCNC(=O)CCNC(=O)[C@H](O)C(C)(C)COP(=O)([O-])OP(=O)([O-])OC[C@H]1O[C@@H](N2C=NC3=C(N)N=CN=C32)[C@H](O)[C@@H]1OP(=O)([O-])[O-]
- CoA (MNXM727276; chebi:57287), C21H32N7O16P3S, charge -4, SMILES CC(C)(COP(=O)([O-])OP(=O)([O-])OC[C@H]1O[C@@H](N2C=NC3=C2N=CN=C3N)[C@H](O)[C@@H]1OP(=O)([O-])[O-])[C@@H](O)C(=O)NCCC(=O)NCCS
- 2-Acyl-sn-glycerol 3-phosphate (MNXM729350; seedM:cpd12439), C4H6O7P*, charge -2, SMILES [*]C(=O)O[C@H](CO)COP(=O)([O-])[O-]

The same reaction in each source database:
- ModelSEED: Glycerol-3-phosphate + Acyl-CoA = CoA + 2-Acyl-sn-glycerol 3-phosphate

Names: Acyl-CoA:sn-glycerol-3-phosphate 2-O-acyltransferase; R06872; acyl-CoA:sn-glycerol-3-phosphate 2-O-acyltransferase; glycerol-3-phosphate 2-O-acyltransferase
EC numbers: 2.3.1.198 (glycerol-3-phosphate 2-O-acyltransferase)
Source identifiers: ModelSEED rxn07173
MetaNetX MNXR149707
